PdhR regulon
Klebsiella pneumoniae subsp. pneumoniae MGH 78578, RegPrecise 3

Biological process: Pyruvate metabolism
Effector: Pyruvate
Regulator family: GntR/Others
Regulator locus tag: KPN_00117
Regulog: PdhR - Enterobacteriales
Regulator type: Transcription factor
Regulation mode: repressor
Size: 7 genes in 4 operons
Method: comparative genomics reconstruction; positions are relative to the first gene's start codon

Regulated operons:
- pdhR-aceE-aceF-lpdA. Site: TAAATTGGTAAGACCAATTGA at -49 (score 6.7). Genes: pdhR (KPN_00117): Transcriptional repressor for pyruvate dehydrogenase complex, GntR family; aceE (KPN_00118): Pyruvate dehydrogenase E1 component (EC 1.2.4.1); aceF (KPN_00119): Dihydrolipoamide acetyltransferase component of pyruvate dehydrogenase complex (EC 2.3.1.12); lpdA (KPN_00120): Dihydrolipoamide dehydrogenase of pyruvate dehydrogenase complex (EC 1.8.1.4) @ Dihydrolipoamide dehydrogenase (EC 1.8.1.4).
- hemL. Site: ATTATTGGTAATACAAATGAA at -170 (score 5.2). Genes: hemL (KPN_00169): Glutamate-1-semialdehyde aminotransferase (EC 5.4.3.8).
- yfiD. Site: AACAATGGTTTTACCAATTGG at -67 (score 5.7). Genes: yfiD (KPN_02902): stress-induced alternate pyruvate formate-lyase subunit.
- ndh. Site: AATTTTGGTATGACCAATGCA at -136 (score 6.4). Genes: ndh (KPN_01106): NADH dehydrogenase.
